Relations of Homo sapiens ZNF267 in Comparative Toxicogenomics Database, through Pathway Commons
Pathway Commons computed the links between genes from records about chemicals. Many just mean that two genes share a chemical or a treatment in the cited papers.

ZNF267 has its expression controlled by INS [PMID 28628672].
ZNF267 is affected by 17beta-estradiol [PMID 31614463]; 3-isobutyl-1-methyl-7H-xanthine [PMID 28628672]; Arsenic [PMID 16835338, 31135185]; FR900359 [PMID 37730182]; Lactic Acid [PMID 30851411]; N(alpha)-methyl-L-tryptophan [PMID 31054353]; acrylamide [PMID 32763439]; aflatoxin B1 [PMID 20106945]; aflatoxin M1 [PMID 30928695]; all-trans-retinoic acid [PMID 15498508, 33167477]; benzo[a]pyrene [PMID 22316170, 27901495]; bisphenol F [PMID 28628672]; caffeine [PMID 35688186]; copper(II) sulfate [PMID 19549813]; cyclosporin A [PMID 20106945]; dexamethasone [PMID 28628672]; dicrotophos [PMID 28302478]; formaldehyde [PMID 20655997, 23649840]; indometacin [PMID 28628672]; nickel atom [PMID 23195993, 24768652, 25583101]; paracetamol [PMID 21420995, 22230336]; perfluorooctane-1-sulfonic acid [PMID 27153767]; silicon dioxide [PMID 25351596]; sodium arsenite [PMID 22714537]; sunitinib [PMID 31533062].
ZNF267 is affected by tamibarotene [PMID 15498508]; valproic acid [PMID 29154799].